Pathway figure: miR-451-AMPK-mTOR-cell cycle signaling pathway
Paper: Role of extracellular matrix and microenvironment in regulation of tumor growth and LAR-mediated invasion in glioblastoma. Yangjin Kim, et al. PLoS One. 2018;13(10):e0204865. PMC6171904, F1
Candidate Homo sapiens genes, from OCR of the figure and alias matching: MTOR, CAB39, TSC1, CDKN2D, CDKN2B, TSC2, CDH1
Candidate Mus musculus genes, from OCR of the figure and alias matching: Mtor, Cab39, cab, Tsc1, Cdkn2d, Cdkn2b, Tsc2, Cdh1

Caption: (A) Proposed role of miR-451 in the regulation of LKB1/AMPK-mTOR signaling in response to high and low glucose levels. miR-451 levels determine glioma cell migration or proliferation in response to glucose (triangle on the left) via the AMPK-mTOR network []. Glucose withdrawal reduces miR-451 levels, resulting in up-regulation of AMPK activity and down-regulation of mTOR. This leads to reduced cell proliferation and enhanced cell motility. Normal glucose levels up-regulate miR-451, which leads to down-regulation of AMPK activity. In turn, down-regulated AMPK levels induce up-regulation of mTOR, which leads to increased proliferation and decreased cell migration. (B) Schematic components of miR-451, CAB39/LKB1/AMPK complex, and mTOR are represented by modules ‘M’ (dotted box on the left), ‘A’ (box with solid line in the middle), and ‘R’ (dotted box on the right), respectively, in our theoretical framework. (C) Detailed schematic of cellular decision of cell proliferation and migration in glioblastoma via signaling networks including miR-451, AMPK, mTOR, and players in the cell cycle module (CycB, Cdh1, p55cdcT, p55cdcA, Plk1) [].
